This schematic figure (created with BioRender
Heterozygous Mutations in Both the AMN and CBS Genes: Double Haploinsufficiency as an Unusual Cause of Vitamin B12 Deficiency—A Case Report. Per Ole Iversen, et al. Clin Case Rep. 2024 Nov;12(11). PMC11583078, F2

This schematic figure (created with BioRender.com) illustrates the key steps involved in the disturbed metabolic pathway that may explain the low vitamin B12 and folate levels in our patient: (1) Dietary intake: The primary source for vitamin B12 and folate is through dietary consumption of protein‐rich foods and vegetables. (2) Intestinal absorption: Vitamin B12 and folate are primarily absorbed from the small intestine into the bloodstream. (3) Bloodstream: Homocysteine, vitamin B12 and folate levels in the bloodstream are influenced by the balance between uptake/production and removal. (4) Dysfunctional genes: Defects in two key enzymes encoded by the CBS and the AMN genes can lead to both impaired homocysteine metabolism and vitamin B12 malabsorption

Automatic matches of the figure's words to Homo sapiens gene names (unchecked): AMN
